RHEA:71363: 17alpha-hydroxypregnenolone 3-sulfate(out) + 2 Na(+)(out) = 17alpha-hydroxypregnenolone 3-sulfate(in) + 2 Na(+)(in)

Participants:
- 17alpha-hydroxypregnenolone 3-sulfate [17α-hydroxypregnenolone 3-sulfate(1−)] (outside): CHEBI:133742; formula C21H31O6S, charge -1; SMILES CC(=O)[C@@]1(O)CC[C@H]2[C@@H]3CC=C4C[C@@H](OS(=O)(=O)[O-])CC[C@]4(C)[C@H]3CC[C@@]21C
- 2 x Na(+) [sodium(1+)] (outside): CHEBI:29101; formula Na, charge 1; SMILES [Na+]
- 17alpha-hydroxypregnenolone 3-sulfate [17α-hydroxypregnenolone 3-sulfate(1−)] (inside): CHEBI:133742; formula C21H31O6S, charge -1; SMILES CC(=O)[C@@]1(O)CC[C@H]2[C@@H]3CC=C4C[C@@H](OS(=O)(=O)[O-])CC[C@]4(C)[C@H]3CC[C@@]21C
- 2 x Na(+) [sodium(1+)] (inside): CHEBI:29101; formula Na, charge 1; SMILES [Na+]
Reaction SMILES (left to right): [H][C@@]12C/C=C3/C[C@@H](OS(=O)(=O)[O-])CC[C@]3(C)[C@@]1([H])CC[C@@]1(C)[C@@]2([H])CC[C@]1(O)C(C)=O.[Na+].[Na+]>>[H][C@@]12C/C=C3/C[C@@H](OS(=O)(=O)[O-])CC[C@]3(C)[C@@]1([H])CC[C@@]1(C)[C@@]2([H])CC[C@]1(O)C(C)=O.[Na+].[Na+]
Status: approved, transport across a membrane, chemically balanced.

Enzymes curated in Swiss-Prot (4 proteins, 4 organisms):
- Homo sapiens (Human): SLC10A6, Sodium-dependent organic anion transporter (Q3KNW5; experimental; PMID:28951227)
- Bos taurus (Bovine): SLC10A6, Sodium-dependent organic anion transporter (A6QP84; by similarity)
- Mus musculus (Mouse): Slc10a6, Sodium-dependent organic anion transporter (Q9CXB2; by similarity)
- Rattus norvegicus (Rat): Slc10a6, Sodium-dependent organic anion transporter (Q70EX6; by similarity)

Literature: PMID:28951227
